Curated chemical-gene interactions, Comparative Toxicogenomics Database
Organism: Xenopus laevis

Interactions in context:
- the compound inhibits the reaction [bisphenol B results in increased expression of CYP19A1.L mRNA] (PMID 35390692)
- the compound inhibits the reaction [bisphenol B results in increased expression of VTGB1.L mRNA] (PMID 35390692)

Compound: Fulvestrant (MeSH D000077267)
